MNXR178761: TRANS-RXNAVI-26433.ce.brachyexp.CPD-8255_CPD-8255

Reaction: fagopyritol B3 (MNXM1368701) [side 1] = fagopyritol B3 (MNXM1368701) [side 2]
Mass and charge balanced. Transport between compartments.
Compounds:
- fagopyritol B3 (MNXM1368701; seedM:cpd25113), C24H42O21, charge 0, SMILES OC[C@H]1O[C@H](OC[C@H]2O[C@H](OC[C@H]3O[C@H](O[C@@H]4[C@H](O)[C@H](O)[C@@H](O)[C@@H](O)[C@@H]4O)[C@H](O)[C@@H](O)[C@H]3O)[C@H](O)[C@@H](O)[C@H]2O)[C@H](O)[C@@H](O)[C@H]1O

The same reaction in each source database:
- ModelSEED rxn29429 (TRANS-RXNAVI-26433.ce.brachyexp.CPD-8255_CPD-8255): fagopyritol B3 [outside] = fagopyritol B3 [inside]
